MPS2 (SGD:S000003043)
Organism: Saccharomyces cerevisiae S288C
Type: Gene Ontology causal activity model

Annotated activities:
- MPS2 has cytoskeleton-nuclear membrane anchor activity [PMID 32059771]
- MPS2 acts in spindle pole body duplication [PMID 1869587]
- MPS2 acts in protein localization to spindle pole body (input CDC31; input MPS3) [PMID 16923827]
- MPS2 acts in karyogamy [PMID 16923827]
Other statements:
- MPS2 (located in endoplasmic reticulum) [PMID 26928762]
- MPS2 (located in nuclear envelope) [PMID 10397772]
- MPS2 (located in nuclear outer membrane) [PMID 32059771]
- MPS2 (located in spindle pole body) [PMID 10397772]
- MPS2 (part of meiotic nuclear membrane microtubule tethering complex) [PMID 32059771]